Pld4: innate immunity interactions
Curated in InnateDB. Organism: Mus musculus.

Pld4 interacts with Irf8 (physical association; Pld4 dna). chromatin immunoprecipitation array, macrophage, ascites, PMID 21731497